HrcA regulon
Bifidobacterium animalis subsp. lactis AD011, RegPrecise 3

Biological process: Heat shock response
Effector: Heat shock
Regulator family: HrcA
Regulator locus tag: BLA_1356
Regulog: HrcA - Bifidobacteriaceae
Regulator type: Transcription factor
Regulation mode: repressor
Size: 4 genes in 3 operons
Method: comparative genomics reconstruction; positions are relative to the first gene's start codon

Regulated operons:
- groL. Site: TTGGCACTCGACCACTGAGAGTGCTAA at -116 (score 7.1). Genes: groL (BLA_1183): Heat shock protein 60 family chaperone GroEL.
- groS. Site: TTAGCACTCGAGTTGGCAGAGTGCTAA at -137 (score 7.4). Genes: groS (BLA_0343): Heat shock protein 60 family co-chaperone GroES.
- hrcA-dnaJ. Site: TTAGCACTCCTGTATGCAGAGTGCTAA at -62 (score 6.9). Genes: hrcA (BLA_1356): Heat-inducible transcription repressor HrcA; dnaJ (BLA_1355): Chaperone protein DnaJ.
